Cytochrome b-245 heavy chain (gene CYBB, UniProt O46522, BMDBP01428)

Organism: Bos taurus
Type: enzyme
EC: 1.6.3.-
General function: Involved in electron carrier activity
Specific function: Critical component of the membrane-bound oxidase of phagocytes that generates superoxide. It is the terminal component of a respiratory chain that transfers single electrons from cytoplasmic NADPH across the plasma membrane to molecular oxygen on the exterior. Also functions as a voltage-gated proton channel that mediates the H(+) currents of resting phagocytes.

Associated metabolites:
NADP; Iron; FAD; Heme